Ortholog: quinohemoprotein ethanol dehydrogenase
KEGG ortholog K17760
Symbol: qheDH, qbdA
EC: 1.1.9.1

Functional classification
  KEGG Orthology (KO) > Not Included in Pathway or Brite > Unclassified: metabolism > Enzymes with EC numbers
  Enzymes > 1. Oxidoreductases > 1.1  Acting on the CH-OH group of donors > 1.1.9  With a copper protein as acceptor > 1.1.9.1  alcohol dehydrogenase (azurin)

Cross-references
  COG: COG4993 COG2010

References
  Stoorvogel J et al. Characterization of the gene encoding quinohaemoprotein ethanol dehydrogenase of Comamonas testosteroni. Eur J Biochem 235:690-8 (1996) PMID:8654419
  Toyama H et al. Molecular cloning of quinohemoprotein alcohol dehydrogenase, ADH IIB, from Pseudomonas putida HK5. Biosci Biotechnol Biochem 67:1397-400 (2003) doi:10.1271/bbb.67.1397
